SMARCC2 (SWI/SNF related BAF chromatin remodeling complex subunit C2)
Homo sapiens, CollecTRI2

Regulator class: DNA-binding transcription factor
Content: signed links from curated resources and from text mining of abstracts (ExTRI2); counts in brackets are statements of an increase or a decrease

Activated targets (2):
- CDH13 (cadherin 13): ExTRI2; PMID 34080022
- MYC (MYC proto-oncogene, bHLH transcription factor): ExTRI2; PMID 34080022

Repressed targets (2):
- DKK1 (dickkopf Wnt signaling pathway inhibitor 1): ExTRI2 (0 up, 2 down); PMID 36418306, 37433772, 36509739
- SMARCE1 (SWI/SNF related BAF chromatin remodeling complex subunit E1): ExTRI2; PMID 16199878

Targets with no sign in the literature, given a positive sign by the database's default rules (4):
- HBB (hemoglobin subunit beta): ExTRI2; PMID 10535918
- KLF1 (KLF transcription factor 1): GEREDB; PMID 9778250
- TCF7 (transcription factor 7): ExTRI2; PMID 30225781
- HMOX1 (heme oxygenase 1): ExTRI2; PMID 31216030
